Regulon: PHO2 regulon
Species: Candida glabrata CBS138
Database: YEASTRACT+
Systematic name: CAGL0L07436g
Targets: 472 genes: 0 with DNA binding evidence, 472 with expression evidence, 0 with both
Sign: positive means that the factor raises the gene's expression

RNA-seq analysis - WT vs TF Deletion (indirect evidence; He 2017, PMID 28485712). Strain BG99. Condition: Grown in phosphate-free SC medium (Phosphate starvation) at 30°C with shaking. All transcriptional profiling experiments were done in the pho80∆ background. Transcription factor gene deletion. Genes negatively regulated (148):
ACO2, ARG1, AWP12, CAGL0A02728g, CAGL0A02750g, CAGL0A04807g, CAGL0B00792g, CAGL0B03531g, CAGL0B03663g, CAGL0B04895g, CAGL0C01435g, CAGL0C04933g, CAGL0D00418g, CAGL0D02310g, CAGL0D03058g, CAGL0D04158g, CAGL0D05236g, CAGL0D06292g, CAGL0E01111g, CAGL0E03267g, CAGL0E03520g, CAGL0E04664g, CAGL0E06490g, CAGL0E06600g, CAGL0F00253g,
CAGL0F01199g, CAGL0F03003g, CAGL0F03025g, CAGL0F04411g, CAGL0F04477g, CAGL0F04521g, CAGL0F05621g, CAGL0F06215g, CAGL0F06501g, CAGL0F07469g, CAGL0F08679g, CAGL0G01672g, CAGL0G01804g, CAGL0G02277g, CAGL0G02321g, CAGL0G05632g, CAGL0G08294g, CAGL0G08602g, CAGL0G08646g, CAGL0G10043g, CAGL0H00572g, CAGL0H01353g, CAGL0H01705g, CAGL0H02189g, CAGL0H04565g,
CAGL0H04873g, CAGL0H05005g, CAGL0H05973g, CAGL0H06127g, CAGL0H07029g, CAGL0H07227g, CAGL0H09548g, CAGL0I03674g, CAGL0I05654g, CAGL0I05918g, CAGL0I06006g, CAGL0I07491g, CAGL0I07711g, CAGL0I08239g, CAGL0I08767g, CAGL0I09548g, CAGL0I09592g, CAGL0I09658g, CAGL0I10406g, CAGL0I10538g, CAGL0I10791g, CAGL0J00605g, CAGL0J00649g, CAGL0J00671g, ADH2,
MGE1, CAGL0J04840g, ZAP1, CAGL0J05368g, CAGL0J05478g, CAGL0J05698g, CAGL0J05764g, CAGL0J05962g, MEP2, CAGL0J06402g, CAGL0J07106g, CAGL0J07326g, ARF1, CAGL0J09086g, CAGL0J09790g, CAGL0J10076g, CAGL0J11682g, CAGL0K00429g, CAGL0K01771g, RME1, CAGL0K04598r, CAGL0K06215g, CAGL0K06391g, CAGL0K07964g, CAGL0K08866g,
CAGL0K08910g, CAGL0K08998g, CAGL0K09768g, CAGL0K10494g, BCR1, CAGL0L00803g, CAGL0L01309g, CAGL0L02453g, CAGL0L02541g, GAP1, CAGL0L04312g, CAGL0L04334g, CAGL0L05896g, CAGL0L07282g, CAGL0L08103r, CAGL0L08250g, CAGL0L08272g, CAGL0L08822g, CAGL0L09152g, CAGL0L09845g, FPR3, CAGL0L12540g, CAGL0M03311g, CAGL0M04983g, CAGL0M05005g,
CAGL0M05687g, CAGL0M06171g, CAGL0M06391g, SOL2, CAGL0M07678g, CAGL0M08382g, CAGL0M08448g, CAGL0M10329g, CAGL0M13695g, CAGL0M14003g, CYN1, DIP5, EPA1, FLR1, GCN3, HBN1, LYS12, MED2, MRP10, MRPL4, RPM2, RPN4, RSB1

RNA-seq analysis - WT vs TF Deletion (indirect evidence; He 2017, PMID 28485712). Strain BG99. Condition: Grown in phosphate-free SC medium (Phosphate starvation) at 30°C with shaking. All transcriptional profiling experiments were done in the pho80∆ background. Transcription factor gene deletion. Genes positively regulated (324):
AHP1, ALD4, APE1, AQR1, ATF2, AWP1, AWP7, BMT2, BMT4, BMT5, CAGL0A00165g, CAGL0A00517g, CAGL0A00781g, CAGL0A01001g, CWH41, CAGL0A01716g, OCH1, CAGL0A02046g, ATP22, CAGL0A03212g, CAGL0A03366g, SMF3, CAGL0B00286g, CAGL0B00440g, CAGL0B01100g,
CAGL0B02431g, CAGL0B02453g, CAGL0B02717g, CAGL0B02860g, CAGL0B03014g, CAGL0B03509g, CAGL0B04323g, CAGL0B04411g, CAGL0B04587g, CAGL0B04675g, CAGL0C00231g, CAGL0C00319g, CAGL0C01397g, CAGL0C02013g, CAGL0C02365g, CAGL0C02739g, CAGL0C03916g, CAGL0C04004g, CAGL0C04191g, NTH2, CAGL0C04543g, CAGL0C04587g, CAGL0C04939g, CAGL0C05027g, CAGL0C05489g,
CAGL0C05533g, PXA2, CAGL0D00704g, CAGL0D01430g, CAGL0D02134g, CAGL0D02728g, CAGL0D04026g, GCV1, CAGL0D04378g, CAGL0D05280g, CAGL0D05318g, CAGL0D06512g, CAGL0D06600g, CAGL0E00187g, CAGL0E01705g, CAGL0E03003g, CAGL0E03025g, RIM4, CAGL0E04884g, CAGL0E05588g, CAGL0E05610g, CAGL0E05654g, CAGL0E05962g, CAGL0E05984g, CAGL0E06380g,
CAGL0F00869g, CAGL0F02233g, CAGL0F02585g, CAGL0F04191g, CAGL0F04499g, CAGL0F04631g, CAGL0F04719g, CAGL0F04741g, CAGL0F04807g, CAGL0F04895g, CAGL0F05071g, CAGL0F05137g, CAGL0F06061g, CAGL0F06919g, CAGL0F07513g, CAGL0F07777g, CAGL0F07997g, CAGL0F08261g, CAGL0F08811g, CAGL0F08833g, CAGL0F08965g, CAGL0G01738g, CAGL0G02717g, CAGL0G02739g, CAGL0G02849g,
CAGL0G03531g, CAGL0G03773g, CAGL0G03883g, CAGL0G04433g, CAGL0G04829g, CAGL0G05203g, CAGL0G05269g, CAGL0G05544g, CAGL0G05566g, CAGL0G05830g, CAGL0G06182g, CAGL0G07601g, CAGL0G07623g, CAGL0G08085g, CAGL0G08844g, CAGL0G09119g, CAGL0H00484g, CAGL0H00528g, CAGL0H00682g, CAGL0H00825g, CAGL0H01089g, CAGL0H02101g, CAGL0H02255g, CAGL0H02387g, CAGL0H02563g,
CAGL0H02585g, CAGL0H02695g, CAGL0H03311g, CAGL0H03619g, CAGL0H03663g, YCP4, CAGL0H04125g, CAGL0H04829g, CAGL0H04851g, CAGL0H06237g, CAGL0H06787g, CAGL0H07381g, CAGL0H08129g, CAGL0H08778g, CAGL0H08844g, CAGL0H08888g, CAGL0H09130g, CAGL0H09460g, CAGL0H09944g, CAGL0H10120g, CAGL0I00264g, CAGL0I00286g, CAGL0I00308g, CAGL0I00330g, RAD6,
CAGL0I00374g, CAGL0I00462g, CAGL0I00748g, CAGL0I01980g, CAGL0I02046g, CAGL0I02530g, ERG24, CAGL0I04444g, CAGL0I04576g, CAGL0I04620g, CAGL0I04642g, CAGL0I05390g, CAGL0I05852g, CAGL0I05874g, CAGL0I06809g, CAGL0I07139g, CAGL0I08305g, CAGL0I08591g, CAGL0I09746g, CAGL0J00341g, CAGL0J00451g, CAGL0J01331g, CAGL0J01397g, CAGL0J01870g, CAGL0J02530g,
CAGL0J02552g, CAGL0J04004g, CAGL0J04972g, CAGL0J07040g, CAGL0J08272g, CAGL0J08294g, CAGL0J08481g, CAGL0J08547g, CAGL0J09306g, CAGL0J11176g, CAGL0J11550g, CAGL0K00231g, CAGL0K00253g, CAGL0K00341g, STE6, CAGL0K00913g, CAGL0K03421g, CAGL0K04235g, CAGL0K04499g, VHT1, CAGL0K05027g, CAGL0K05687g, CAGL0K06105g, CAGL0K07458g, CAGL0K08228g,
CAGL0K08932g, CAGL0K10164g, CAGL0K10604g, CAGL0K11066g, PST2, CAGL0K12254g, CAGL0K12518g, RIM15, CAGL0L00205g, CAGL0L00473g, CAGL0L00649g, CAGL0L00737g, CAGL0L00957g, CAGL0L02321g, CAGL0L02717g, CAGL0L03696g, MLS1, CAGL0L04378g, CAGL0L04598g, CAGL0L05258g, CAGL0L05720g, CAGL0L05742g, ADP1, CAGL0L07920g, CAGL0L07942g,
CAGL0L08404g, CAGL0L08547g, CAGL0L09108g, CAGL0L10582g, TPO4, CAGL0L11154g, CAGL0L11440g, CAGL0L11572g, CAGL0L12012g, CAGL0L12914g, CAGL0M01474g, CAGL0M01562g, CAGL0M02167g, CAGL0M02871g, CAGL0M02915g, CAGL0M03003g, CAGL0M03025g, CAGL0M04675g, CAGL0M04763g, CAGL0M05665g, CAGL0M05841g, CAGL0M06633g, CAGL0M07315g, CAGL0M07491g, EFG1,
CAGL0M07832g, CAGL0M07942g, CAGL0M08426g, CAGL0M09636g, LAC1, CAGL0M10351g, NTH1, CAGL0M11660g, CAGL0M12474g, CAGL0M12551g, CAGL0M12793g, CAGL0M12881g, CAGL0M12925g, CAGL0M13255g, CAGL0M13541g, CAGL0M13651g, CAGL0M14025g, CAR2, CDR1, CTA1, CWP1.1, CWP1.2, DLD1, DOG2, ENA1,
EPA15, EPA6, EPA7, EPA9, FKS1, FKS2, GAS1, GDB1, GDH2, GIN3, GIT1, GLK1, GLO1, GRE3, GRX7, HEM15, HIS1, HSP12, HSP31, LSP1, MET6, MSN4, MTD1, NAS6, PEP4,
PEX11, PGM1, PHM8, PHO2, PHO84, PHO86, PHO87, PMU2, PMU3, PRO1, RFS1, RTA1, SSA3, SUN4, TPS1, TPS2, TRP1, URA3, VIG9, YBT1, YPS10, YPS11, YPS8, YPS9
